CBR3-AS1 (Homo sapiens): relations recorded in Comparative Toxicogenomics Database

CBR3-AS1 is affected by nickel atom [PMID 25583101].